Working model
Systematic Characterization of Antioxidant Shielding Capacity Against Oxidative Stress of Aerial Part Extracts of Anacardium occidentale. Alejandro Ponce-Mora, et al. Antioxidants (Basel). 2025 Aug;14(8). PMC12382801, F10

Working model. Leaves and bark (but not fruit and nut) aqueous extracts of Anacardium occidentale have high ROS scavenger capacity and trigger the expression of cytoprotective genes related to the NRF2 pathway

Possible Homo sapiens genes, matched automatically to the figure's text: GCLC, NQO1, GCLM
